Relations of Homo sapiens FRY in Comparative Toxicogenomics Database, through Pathway Commons
Pathway Commons computed the links between genes from records about chemicals. Many just mean that two genes share a chemical or a treatment in the cited papers.

FRY has its expression controlled by NOG [PMID 27188386]; TGFB1 [PMID 30165855].
FRY is affected by (-)-demecolcine [PMID 23649840]; (-)-epigallocatechin 3-gallate [PMID 22079256]; 17beta-estradiol [PMID 22217510, 22574217, 30165855]; 17beta-hydroxy-5alpha-androstan-3-one [PMID 29581250]; 4,4'-sulfonyldiphenol [PMID 31601247]; Copper [PMID 20971185]; Lactic Acid [PMID 30851411]; Licochalcone B [PMID 33647349]; N(alpha)-methyl-L-tryptophan [PMID 31054353]; Vincristine [PMID 23649840]; aflatoxin B1 [PMID 19770486, 20106945, 22100608, 27153756]; all-trans-retinoic acid [PMID 21934132, 23830798, 33167477]; aristolochic acid A [PMID 33212167]; avobenzone [PMID 31016361]; benzo[a]pyrene [PMID 19770486, 20106945, 21632981, 21714911, 22316170, 26238291 and 2 more]; benzo[a]pyrene diol epoxide I [PMID 19150397, 20382639]; bisphenol A [PMID 29275510, 30816183, 31601247]; bortezomib [PMID 20977926]; butanal [PMID 26079696]; cadmium atom [PMID 35301059]; caffeine [PMID 35688186]; cobalt dichloride [PMID 19320972]; copper(II) sulfate [PMID 19549813]; cyclosporin A [PMID 25562108, 27989131]; dorsomorphin [PMID 27188386].
FRY is affected by doxorubicin [PMID 29803840]; entinostat [PMID 26272509, 27188386]; ethyl methanesulfonate [PMID 23649840]; formaldehyde [PMID 23649840]; hydroquinone [PMID 31256213]; melphalan [PMID 22363485]; methyl methanesulfonate [PMID 23649840]; methylmercury chloride [PMID 23103053, 23179753, 26272509, 27188386]; nickel atom [PMID 24768652]; nickel sulfate [PMID 22714537]; norethisterone acetate [PMID 22217510]; paracetamol [PMID 21420995, 33387578]; potassium chromate [PMID 22079256]; progesterone [PMID 20864642]; propanal [PMID 26079696]; quinolin-8-ol [PMID 21632981]; sodium arsenite [PMID 33939924]; sunitinib [PMID 31533062]; trichostatin A [PMID 24935251, 26272509, 27188386]; tris(2-butoxyethyl) phosphate [PMID 29024780]; valproic acid [PMID 24935251, 25979313, 28001369, 29154799]; vorinostat [PMID 26272509, 27188386].
FRY is in a complex with CAPRIN1.